SUP7 (SGD:S000006781)
Organism: Saccharomyces cerevisiae S288C
Type: Gene Ontology causal activity model

Annotated activities:
- SUP7 acts in translational elongation [curator inference: PMID 9023104]
- SUP7 has triplet codon-amino acid adaptor activity [match to sequence model: PMID 9023104]
Other statements:
- SUP7 (located in cytosol) [curator inference: PMID 9023104]